Organism: Mus musculus

Ligands in cell-cell communication lists:
- Bmp2 (Bone morphogenetic protein 2): listed by Baccin 2020, Cain 2020, CellTalkDB, ConnectomeDB2025, Ding 2016, NicheNet v1, OmniPath ligrecextra, Skelly 2018, Yuzwa 2016; stimulation; Cytokine; secreted ligand; curators' verdict: correct; PMID 20385559, 21702718, 9748228, 15064755, 17295905, 28977600, 16446785, 23331499, 18988627, 24337809
- Inhbc (Inhibin beta C chain): listed by Baccin 2020, Cain 2020, CellTalkDB, ConnectomeDB2025, Ding 2016, NicheNet v1, OmniPath ligrecextra, Skelly 2018, Yuzwa 2016; inferred from the human pair; stimulation; Cytokine; secreted ligand; curators' verdict: not expressed; PMID 22710174, 25180271, 12651901
- Bmp7 (Bone morphogenetic protein 7): listed by Baccin 2020, Cain 2020, CellTalkDB, ConnectomeDB2025, NicheNet v1, OmniPath ligrecextra, Skelly 2018, Yuzwa 2016; stimulation; Cytokine; secreted ligand; curators' verdict: correct; PMID 20385559, 18621057, 19735544, 9748228, 16446785, 23331499
- Gdf11 (Growth/differentiation factor 11): listed by Baccin 2020, Cain 2020, CellTalkDB, ConnectomeDB2025, NicheNet v1, OmniPath ligrecextra, Skelly 2018, Yuzwa 2016; stimulation; Cytokine; secreted ligand; curators' verdict: not expressed; PMID 31315975, 12414726, 16845371, 16446785, 23331499, 21054789, 33961781
- Gdf5 (Growth/differentiation factor 5): listed by Baccin 2020, Cain 2020, CellTalkDB, ConnectomeDB2025, NicheNet v1, OmniPath ligrecextra, Skelly 2018, Yuzwa 2016; inferred from the human pair; predicted; stimulation; Cytokine; secreted ligand; curators' verdict: not expressed; PMID 9125848, 19735544, 8702914, 16446785, 23331499
- Inhba (Inhibin beta A chain): listed by Baccin 2020, Cain 2020, CellTalkDB, ConnectomeDB2025, NicheNet v1, OmniPath ligrecextra, Skelly 2018, Yuzwa 2016; inferred from the human pair; stimulation; Cytokine; secreted ligand; curators' verdict: correct; PMID 9202237, 35005539, 16446785, 23331499, 8622651, 20860622, 22267736
- Inhbb (Inhibin beta B chain): listed by Baccin 2020, Cain 2020, CellTalkDB, ConnectomeDB2025, NicheNet v1, OmniPath ligrecextra, Skelly 2018, Yuzwa 2016; inferred from the human pair; stimulation; Cytokine; secreted ligand; curators' verdict: not expressed; PMID 9202237
- Mstn (Growth/differentiation factor 8): listed by Baccin 2020, Cain 2020, CellTalkDB, ConnectomeDB2025, NicheNet v1, OmniPath ligrecextra, Skelly 2018, Yuzwa 2016; inferred from the human pair; predicted; stimulation; Cytokine; secreted ligand; curators' verdict: not expressed; PMID 20385559, 11459935, 14517293, 25641196, 23829672
- Nodal (Nodal): listed by Baccin 2020, Cain 2020, CellTalkDB, ConnectomeDB2025, NicheNet v1, OmniPath ligrecextra, Skelly 2018, Yuzwa 2016; stimulation; Cytokine; secreted ligand; curators' verdict: not expressed; PMID 17616715, 11485994, 11952836, 16446785, 23331499
- Bmp6 (Bone morphogenetic protein 6): listed by Cain 2020, CellTalkDB, ConnectomeDB2025, NicheNet v1, OmniPath ligrecextra, Skelly 2018, Yuzwa 2016; inferred from the human pair; stimulation; PMID 23433114, 10504300, 16446785, 23331499, 21071413
- Lefty2 (Left-right determination factor 2): listed by Baccin 2020, Cain 2020, CellTalkDB, ConnectomeDB2025, LIANA mouse consensus, NicheNet v1, OmniPath ligrecextra; stimulation; Cytokine; ecm ligand; curators' verdict: not expressed; PMID 11952836, 32196115
- Bmp10 (Bone morphogenetic protein 10): listed by Cain 2020, ConnectomeDB2025, Ding 2016, NicheNet v1, OmniPath ligrecextra, Skelly 2018; inferred from the human pair; stimulation; PMID 22718755, 27252362
- Bmp3 (Bone morphogenetic protein 3): listed by Cain 2020, CellTalkDB, ConnectomeDB2025, LIANA mouse consensus, NicheNet v1, Skelly 2018; PMID 17924656, 22074949
- Gdf2 (Growth/differentiation factor 2): listed by Baccin 2020, Cain 2020, ConnectomeDB2025, NicheNet v1, OmniPath ligrecextra, Skelly 2018; inferred from the human pair; predicted; stimulation; Cytokine; secreted ligand; curators' verdict: not expressed; PMID 15851468, 17311849, 22718755, 27252362, 26047946
- Bmp5 (Bone morphogenetic protein 5): listed by Cain 2020, Ding 2016, NicheNet v1, OmniPath ligrecextra, Skelly 2018; stimulation
- Inha (Inhibin alpha chain): listed by Cain 2020, ConnectomeDB2025, NicheNet v1, OmniPath ligrecextra, Skelly 2018; inferred from the human pair; stimulation; PMID 12493742, 32196115, 29747587
- Lefty1 (Left-right determination factor 1): listed by CellTalkDB, ConnectomeDB2025, LIANA mouse consensus, NicheNet v1, OmniPath ligrecextra; predicted; stimulation; PMID 11952836, 32196115
- Bmp15 (Bone morphogenetic protein 15): listed by Cain 2020, NicheNet v1, OmniPath ligrecextra, Skelly 2018; PMID 27252362
- Bmp4 (Bone morphogenetic protein 4): listed by Cain 2020, NicheNet v1, OmniPath ligrecextra, Skelly 2018; stimulation
- Cripto (Teratocarcinoma-derived growth factor): listed by Cain 2020, ConnectomeDB2025, OmniPath ligrecextra, Skelly 2018; inferred from the human pair; PMID 12682303, 19035567
- Inhbe (Inhibin beta E chain): listed by CellTalkDB, ConnectomeDB2025, NicheNet v1, OmniPath ligrecextra; stimulation; PMID 22710174, 9748228
- Gdf1 (Embryonic growth/differentiation factor 1): listed by ConnectomeDB2025, NicheNet v1, OmniPath ligrecextra; predicted; stimulation; PMID 17936261, 32196115
- Gdf3 (Growth/differentiation factor 3): listed by CellTalkDB, ConnectomeDB2025, OmniPath ligrecextra; stimulation; PMID 17936261
- Tdgf1: listed by CellTalkDB, LIANA mouse consensus, NicheNet v1; predicted; PMID 12682303
- Bmp8a (Bone morphogenetic protein 8A): listed by CellTalkDB, OmniPath ligrecextra; stimulation; PMID 28465413
- Bmp8b (Bone morphogenetic protein 8B): listed by Cain 2020, CellTalkDB; PMID 28465413
- Gdf7 (Growth/differentiation factor 7): listed by ConnectomeDB2025, OmniPath ligrecextra; inferred from the human pair; stimulation; PMID 21702718
- Inha+Inhbb: listed by CellChatDB v2, LIANA mouse consensus; ACTIVIN signalling; secreted signaling; PMID 15027884
- A0A0G2JEU2: listed by OmniPath ligrecextra; PMID 27252362, 22074949, 17924656
- Bambi (BMP and activin membrane-bound inhibitor homolog): listed by OmniPath ligrecextra; inhibition
- Dlk1 (Protein delta homolog 1): listed by NicheNet v1; predicted
- Gdf10 (Growth/differentiation factor 10): listed by OmniPath ligrecextra; stimulation; PMID 27252362
- Gdf6 (Growth/differentiation factor 6): listed by ConnectomeDB2025; inferred from the human pair; PMID 21702718
- Gdf9 (Growth/differentiation factor 9): listed by OmniPath ligrecextra; stimulation

Receptor: Acvr2b
Protein name: Activin receptor type-2B